Reaction: nitrite (MNXM107) + xanthine (MNXM174) = urate (MNXM1105965) + nitric oxide
Not balanced or not checked.
Compounds:
- nitrite (MNXM107; chebi:16301), NO2, charge -1, SMILES O=N[O-]
- xanthine (MNXM174; chebi:17712), C5H4N4O2, charge 0, SMILES O=C1NC(=O)C2=C(NC=N2)N1
- urate (MNXM1105965; chebi:17775), C5H4N4O3, charge 0, SMILES O=C1NC(=O)C2=C(N1)NC(=O)N2
- nitric oxide (named as in the source reaction)

The same reaction in each source database:
- SABIO-RK: Xanthine + Nitrite = Urate + Nitric oxide

Names: xanthine oxidase
EC numbers: 1.17.3.2 (xanthine oxidase)
Source identifiers: SABIO-RK 10986
MetaNetX MNXR130202
